A drug

Properties
Formula: C22H28FN3O6S
Exact mass: 481.1683
Mol weight: 481.54

Efficacy
Antihyperlipidemic, HMG-CoA reductase inhibitor

Targets
HMGCR

Pathways of the targets
Terpenoid backbone biosynthesis (hsa00900)

Metabolism
Transporter: SLCO1B1, ABCG2

Class
Hypolipidemic agent
DG01946  Hypolipidemic agent
DG01660  HMG-CoA reductase inhibitor
Transporter substrate
DG01913  ABCG2 substrate
DG02856  SLCO1B1 substrate

The drug described above: Rosuvastatin (INN)
KEGG drug D08492
Also called: Creston (TN)

Classification
Anatomical Therapeutic Chemical (ATC) classification > C CARDIOVASCULAR SYSTEM > C10 LIPID MODIFYING AGENTS > C10A LIPID MODIFYING AGENTS, PLAIN > C10AA HMG CoA reductase inhibitors > C10AA07 Rosuvastatin
Drug groups > Hypolipidemic agent > DG01946  Hypolipidemic agent > DG01660  HMG-CoA reductase inhibitor > DG00357  Rosuvastatin
Drug groups > Transporter substrate > DG01913  ABCG2 substrate > DG00357  Rosuvastatin
Drug groups > Transporter substrate > DG02856  SLCO1B1 substrate > DG00357  Rosuvastatin
Target-based classification of drugs > Enzymes > Oxidoreductases (EC1) > Dehydrogenases > HMGCR
Drug metabolizing enzymes and transporters [br08309.html] > Drug transporters

Comment
ATC code: C10AA07
Chemical structure group: DG00357
Product (DG00357): D01915<JP/US>
Product (mixture): D11520<JP>

Cross-references
CAS: 287714-41-4
PubChem: 96025178
ChEBI: 38545
LigandBox: D08492
